Candidate Homo sapiens genes, from OCR of the figure and alias matching: MCM10, BUB1, E2F4, FOXO1, TOP2A, RABL6, TP53, E2F1, FOXM1, CENPF, BUB1B, EZH2, NEK2, MCM2

Caption: Ingenuity pathway analysis of rab-like protein 6 signaling in hepatitis B-related hepatocellular carcinoma tumors. Genes are implicated in several disease potential disease processes including inflammation, cell division, Akt signaling, and more. Legend illustrates relationship between genes. See Figure 2 legend for identification of shapes. RABL6: RAB, member RAS oncogene family like 6; TP53: Tumor protein p53; E2F4: E2F transcription factor 4; FOXO1: Forkhead box O1; FOXM1: Forkhead box M1; MCM10: Mini-chromosome maintenance 10; BUB1: Mitotic checkpoint serine/threonine-protein kinase BUB1; TTK: TTK protein kinase; UBE2C: Ubiquitin-conjugating enzyme E2 C; TOP2A: DNA topoisomerase IIα; CCNA2: Cyclin A2; CENPF: Centromere protein F; EZH2: Enhancer of zeste homolog 2; NEK2: Serine/threonine-protein kinase Nek2. Citation: Figures produced from IPA are available under an open-access CC-BY 4.0 license for purposes of publication. The authors have obtained the permission for figure using from the QIAGEN Digital Insights (Supplementary material).
Paper: Dissecting novel mechanisms of hepatitis B virus related hepatocellular carcinoma using meta-analysis of public data. Jihad Aljabban, et al. World J Gastrointest Oncol. 2022 Sep 15;14(9):1856-1873. PMC9516659, F3
Pathway figure: Dissecting novel mechanisms of hepatitis B virus related hepatocellular carcinoma using meta-analysis of public data
